PDGF-overexpression to RAS-ERK signaling pathway
KEGG network element N00016, Homo sapiens
Type: Variant

Definition:
PDGF* -> PDGFR -> GRB2 -> SOS -> RAS -> RAF -> MEK -> ERK

Steps:
1) PDGF* (PDGFA*, PDGFB*) activates PDGFR (PDGFRA, PDGFRB).
2) PDGFR activates GRB2.
3) GRB2 activates SOS (SOS1, SOS2).
4) SOS activates RAS (HRAS, KRAS, NRAS).
5) RAS activates RAF (ARAF, BRAF, RAF1).
6) RAF activates MEK (MAP2K1, MAP2K2).
7) MEK activates ERK (MAPK1, MAPK3).

Variants:
5154v1 (PDGF*)  PDGFA overexpression
5155v1 (PDGF*)  PDGFB overexpression

Genes:
PDGFA; platelet derived growth factor subunit A (GeneID 5154)
PDGFB; platelet derived growth factor subunit B (GeneID 5155)
PDGFRA; platelet derived growth factor receptor alpha (GeneID 5156)
PDGFRB; platelet derived growth factor receptor beta (GeneID 5159)
GRB2; growth factor receptor bound protein 2 (GeneID 2885)
SOS1; SOS Ras/Rac guanine nucleotide exchange factor 1 (GeneID 6654)
SOS2; SOS Ras/Rho guanine nucleotide exchange factor 2 (GeneID 6655)
HRAS; HRas proto-oncogene, GTPase (GeneID 3265)
KRAS; KRAS proto-oncogene, GTPase (GeneID 3845)
NRAS; NRAS proto-oncogene, GTPase (GeneID 4893)
ARAF; A-Raf proto-oncogene, serine/threonine kinase (GeneID 369)
BRAF; B-Raf proto-oncogene, serine/threonine kinase (GeneID 673)
RAF1; Raf-1 proto-oncogene, serine/threonine kinase (GeneID 5894)
MAP2K1; mitogen-activated protein kinase kinase 1 (GeneID 5604)
MAP2K2; mitogen-activated protein kinase kinase 2 (GeneID 5605)
MAPK1; mitogen-activated protein kinase 1 (GeneID 5594)
MAPK3; mitogen-activated protein kinase 3 (GeneID 5595)

Network maps:
Glioma (nt06273)
ERK signaling (cancer) (nt06210)

Pathways:
Glioma (hsa05214)

Diseases:
Glioma (H00042)

References:
Westermark B. Platelet-derived growth factor in glioblastoma-driver or biomarker? Ups J Med Sci 119:298-305 (2014) doi:10.3109/03009734.2014.970304
Zhu Y and Parada LF. The molecular and genetic basis of neurological tumours. Nat Rev Cancer 2:616-26 (2002) doi:10.1038/nrc866
Holland EC. Gliomagenesis: genetic alterations and mouse models. Nat Rev Genet 2:120-9 (2001) doi:10.1038/35052535
